FadP regulon
Burkholderia sp. 383, RegPrecise 3

Biological process: Fatty acid degradation
Regulator family: TetR
Regulator locus tag: Bcep18194_A6049
Regulog: FadP - Burkholderia
Regulator type: Transcription factor
Size: 22 genes in 10 operons
Method: comparative genomics reconstruction; positions are relative to the first gene's start codon

Regulated operons:
Operon etfD
  Site: TAGAACGATCGTGCTA at -104 (score 5.7)
  etfD (Bcep18194_A4606): Electron transfer flavoprotein-ubiquinone oxidoreductase (EC 1.5.5.1)
Operon fadD2
  Site: TGGCACGATCGTTCGC at -59 (score 5.2)
  fadD2 (Bcep18194_A5890): Long-chain-fatty-acid--CoA ligase (EC 6.2.1.3)
Operon fadD1
  Site: TAGCACGACCATTCGA at -39 (score 5.3)
  fadD1 (Bcep18194_A3633): Long-chain-fatty-acid--CoA ligase (EC 6.2.1.3)
Operon fadP-acdH-acdB-acdA-echH
  Site: TAGTACGGCCGTTCGA at -52 (score 5.3)
  fadP (Bcep18194_A6049): Predicted transcriptional regulator for fatty acid degradation FadP, TetR family
  acdH (Bcep18194_A6048): Acyl-CoA dehydrogenase (EC 1.3.99.3)
  acdB (Bcep18194_A6047): Enoyl-CoA hydratase (EC 4.2.1.17) / 3,2-trans-enoyl-CoA isomerase (EC 5.3.3.8) / 3-hydroxyacyl-CoA dehydrogenase (EC 1.1.1.35)
  acdA (Bcep18194_A6046): 3-ketoacyl-CoA thiolase (EC 2.3.1.16) @ Acetyl-CoA acetyltransferase (EC 2.3.1.9)
  echH (Bcep18194_A6045): Enoyl-CoA hydratase (EC 4.2.1.17)
Operon fadB-pncA-fadA
  Site: TTGAACGACCGTGCTT at -115 (score 5.3)
  fadB (Bcep18194_A5207): Enoyl-CoA hydratase (EC 4.2.1.17) / Delta(3)-cis-delta(2)-trans-enoyl-CoA isomerase (EC 5.3.3.8) / 3-hydroxyacyl-CoA dehydrogenase (EC 1.1.1.35) / 3-hydroxybutyryl-CoA epimerase (EC 5.1.2.3)
  pncA (Bcep18194_A5206): Nicotinamidase (EC 3.5.1.19)
  fadA (Bcep18194_A5205): 3-ketoacyl-CoA thiolase (EC 2.3.1.16)
Operon nppD
  Site: TCGCACGATCGTTCGT at -123 (score 5.5)
  nppD (Bcep18194_A6315): 2-nitropropane dioxygenase NPD
Operon etfB-etfA-acdH2
  Site: TAGAACGACCGTTCGC at -144 (score 5.6)
  etfB (Bcep18194_A4175): Electron transfer flavoprotein, beta subunit
  etfA (Bcep18194_A4176): Electron transfer flavoprotein, alpha subunit
  acdH2 (Bcep18194_A4177): Acyl-CoA dehydrogenase (EC 1.3.99.3)
Operon Bcep18194_B1909
  Site: CAGAACGGTCGTTCGA at -194 (score 5.2)
  Bcep18194_B1909: Acetyl-CoA hydrolase (EC 3.1.2.1)
Operon Bcep18194_A5561-acdQ-acdP-maoC-echI
  Site: TAGCACGATCGTTCAC at -60 (score 5.4)
  Bcep18194_A5561: Conserved hypothetical protein DUF1178
  acdQ (Bcep18194_A5560): Acyl-CoA dehydrogenase domain protein
  acdP (Bcep18194_A5559): acyl-CoA dehydrogenase domain-containing protein
  maoC (Bcep18194_A5558): Putative (R)-specific enoyl-CoA hydratase, MaoC- like
  echI (Bcep18194_A5557): MaoC domain protein dehydratase
Operon acdH3
  Site: TAGAACGACCGTGCTA at -87 (score 5.7)
  acdH3 (Bcep18194_A4473): Acyl-CoA dehydrogenase (EC 1.3.99.-)
